Process of uric acid biosynthesis
Serum uric acid and its metabolism-a vital factor in the inflammatory transformation of cancer. Zongping Li, et al. J Adv Res. 2026 May;83(NA). PMC13131520, F1

Process of uric acid biosynthesis. The synthesis of UA consists of de novo pathway and salvage pathway, which involve two purine nucleotide pathways: adenine and guanine metabolism. De novo synthesis requires the consumption of amino acids and ATP, and when the cell is in a state of high demand for purine nucleotides, the cell initiates de novo synthesis to replenish purines. The salvage pathway has a lower energy requirement, and most normal cells preferentially synthesize purines by recycling degraded bases. After a complex series of enzymatic reactions, PRPP is converted to IMP. IMP subsequently can be metabolized into AMP and GMP, which are converted to hypoxanthine and guanine under the catalysis of PNP, ultimately forming xanthine. Xanthine can be oxidized to UA by XOR, regardless of its origin. ADSL: Adenylosuccinate lyase; ADSS1: Adenylosuccinate Synthase 1; AMP: Adenosine monophosphate; APRT: Adenine phosphoribosyltransferase; GMP: Guanosine monophosphate; FAICAR: 5-Formamidoimidazole-4-carboxamide ribotide; HRPT: Hypoxanthine-guanine phosphoribosyltransferase; IMP: Inosine monophosphate; PNP: Purine nucleoside phosphorylase; PRPP: Phosphoribosyl pyrophosphate; XMP: xanthosine monophosphate; XOR: Xanthine oxidoreductase; 5′- NT: 5′- Nucleotidase

Automatic matches of the figure's words to Homo sapiens gene names (unchecked): ADSS1, ADSL, PNP
